Organism: Homo sapiens
Source: TRRUST v2
Content: regulatory links found by sentence-based text mining and checked by hand

Activated targets (4):
- ACRV1 (acrosomal vesicle protein 1): PMID 17942973
- BIRC5 (baculoviral IAP repeat containing 5): PMID 22442257
- IL2 (interleukin 2): PMID 18097023
- PLAU (plasminogen activator, urokinase): PMID 22986534

Repressed targets (1):
- HLA-DRA (major histocompatibility complex, class II, DR alpha): PMID 10079079, 7651394

Targets, direction not stated (2):
- HLA-DQA1 (major histocompatibility complex, class II, DQ alpha 1): PMID 7651394
- HLA-DRB1 (major histocompatibility complex, class II, DR beta 1): PMID 7651394

Transcription factor: ILF3 (interleukin enhancer binding factor 3)
